Curated chemical-gene interactions, Comparative Toxicogenomics Database
Organism: Bos taurus

Interactions in context:
- [LPO protein co-treated with Hydrogen Peroxide] results in increased metabolism of the compound (PMID 15606142)

Compound: 4-biphenylamine (MeSH C006757)
